CXCL8-ACKR1, atypical receptor-ligand complex
Organism: Homo sapiens
Complex Portal accession: CPX-9841
Also called: CXCL8-scavenging receptor complex; Duffy antigen-chemokine receptor complex; CXCL8-DARC complex; IL8-FY complex

Atypical chemokine-receptor complex that controls the bioavailability of CXCL8 and its localization. Produced mainly by non-leukocytes, ACKR1 primarily acts as a scavenging receptor to dampen CXCL8 mediated immune responses by binding, internalizing, and degrading it. However, ACKR1 can promote CXCL8 transcytosis promoting inflammation. ACKR1 is used by Plasmodium vivax and Plasmodium knowlesi as an entry receptor for erythrocyte invasion and a silencing mutation in ACKR1's promoter region is associated with a resistance to malaria found in the majority of Sub-saharan Afrian populations

Properties: ACKR1 bind a number of chemokines with high affinity but can not induce cell migration because it lacks the 'DRYLAIV' motif in the second intracellular loop required to interact with G-proteins.

Gene Ontology: G protein-coupled receptor complex (GO:0097648); regulation of chemokine production (GO:0032642)

Components:
1. CXCL8 (Interleukin-8, UniProt P10145), 2 copies
2. ACKR1 (Atypical chemokine receptor 1, UniProt Q16570)

Evidence: biological system reconstruction evidence based on inference from background scientific knowledge used in manual assertion (ECO:0005547)
References: PMID 36725964, PMID 27375622